Pathway figure: Biosynthetic pathways and the transformation of H2S in the mammalian body
Paper: Physiological Importance of Hydrogen Sulfide: Emerging Potent Neuroprotector and Neuromodulator. Sandesh Panthi, et al. Oxid Med Cell Longev. 2016;2016:9049782. PMC4931096, F1
Possible Homo sapiens genes, matched automatically to the figure's text: VIT, CBS, CAT, DAO
Possible Mus musculus genes, matched automatically to the figure's text: Vit, Cbs, hs, Cat, Dao

Caption: Biosynthetic pathways and the transformation of H2S in the mammalian body. H2S is synthesized in the mammalian body via both enzymatic and nonenzymatic pathways but the nonenzymatic pathway accounts for only a small portion of its production. CBS and CSE both use PLP and vitamin B6 as cofactors. In the presence of cysteine and more so in the presence of homocysteine, CBS catalyzes the production of H2S, and the condensations of homocysteine and serine are the most recognized reactions catalyzed by CBS. CSE uses L-cysteine as the substrate to form two gases, H2S and NH3, as well as pyruvate. MST and CAT produce H2S and pyruvate from 3-mercaptopyruvate, which is formed from L- or D-cysteine, and α-ketoglutarate, which is produced by CAT. Thiosulfate nonenzymatically produces H2S and all essential components of this nonenzymatic path are present in vivo. Thiosulfate can be converted into sulfite in the liver, kidney, or brain tissues via thiosulfate reductase or by thiosulfate sulfurtransferase in the liver. H2S is also released from thiosulfate and persulfides [, ].
